Coenzyme A biosynthesis in Nitrosospira multiformis (strain ATCC 25196 / NCIMB 11849 / C 71)

Class: Cofactor biosynthesis

Sub-pathway: CoA from (R)-pantothenate
Step 1 of 5: Type III pantothenate kinase, gene coaX (Nmul_A2081), UniProt Q2Y796, EC 2.7.1.33
  (R)-pantothenate + ATP = (R)-4'-phosphopantothenate + ADP + H(+) [RHEA:16373]
  Cofactors: NH4(+), K(+)
  Location: Cytoplasm
  Evidence for the pathway: by sequence model
Step 4 of 5: Phosphopantetheine adenylyltransferase, gene coaD (Nmul_A2734), UniProt Q2Y5F0, EC 2.7.7.3
  (R)-4'-phosphopantetheine + ATP + H(+) = 3'-dephospho-CoA + diphosphate [RHEA:19801]
  Cofactors: Mg(2+)
  Location: Cytoplasm
  Function: Reversibly transfers an adenylyl group from ATP to 4'-phosphopantetheine, yielding dephospho-CoA (dPCoA) and pyrophosphate.
  Evidence for the pathway: by sequence model
Step 5 of 5: Dephospho-CoA kinase, gene coaE (Nmul_A2130), UniProt Q2Y748, EC 2.7.1.24
  3'-dephospho-CoA + ATP = ADP + CoA + H(+) [RHEA:18245]
  Location: Cytoplasm
  Evidence for the pathway: by sequence model
